EHLTING_HORMONE_1H_DBM-FEEDING_UP
Arabidopsis thaliana, PlantGSEA

Upwnregulated by 1hr hormone related genes affected by DBM feeding. (TableS2a PubmedID:18400103)

Collection: Literature

Genes (44):
CKX4, CYP83B1, AT5G13360, HVA22D, ADC2, OPR2, LOX4, AT4G34770, AOC3, OPR3, AT4G22620, GH3.3, OPCL1, NHL25, AT4G38840, AT5G03310, AT1G55880, CKX6, JAR1, GA2OX6, ILL6, SAL1, AT4G34790, ERD10, ILR1,
AT2G25450, AT2G21200, AT4G34760, LTP3, AT1G72430, AOS, AT1G17345, AOC4, SAUR63, OPR1, TAT3, SUR1, AOC1, GH3.17, LOX3, ILL3, AILP1, CIPK20, RR5
